Working model of signaling pathways to hypoxia-induced phrenic motor plasticity
Repetitive acute intermittent hypoxia increases expression of proteins associated with plasticity in the phrenic motor nucleus. Irawan Satriotomo, et al. Exp Neurol. ;237(1):103-115. PMC4375014, Fig. 8

Working model of signaling pathways to hypoxia-induced phrenic motor plasticity. Unique pathways are elicited by 5-HT2A receptors (i.e. the Q pathway; ), VEGF receptors, and A2A receptors (i.e. the S pathway). These downstream signaling molecules have the potential to play critical roles in enhanced pMF following repetitive AIH. Results from this study indicate that all of these respective molecules are upregulated by 3×wAIH, consistent with the greater capacity for functional plasticity.

Candidate Homo sapiens genes, from OCR of the figure and alias matching: EIF2AK3, VEGFD, PRB1, VEGFC, FLT1, VEGFA, PGF, VEGFB, BDNF, KDR, FLT4
